acetyl-CoA:[acyl-carrier-protein] S-acetyltransferase
KEGG reaction R01624

[Equation]
Acetyl-CoA + Acyl-carrier protein <=> CoA + Acetyl-[acyl-carrier protein]

[Compounds]
* CoA (C00010, C21H36N7O16P3S)
* Acetyl-CoA (C00024, C23H38N7O17P3S)
* Acyl-carrier protein (C00229, HSR)
* Acetyl-[acyl-carrier protein] (C03939, C2H3OSR)

[Substrate-product pairs]
* CoA / Acetyl-CoA (RC00004)
* Acyl-carrier protein / Acetyl-[acyl-carrier protein] (RC00039)
* Acetyl-CoA / Acetyl-[acyl-carrier protein] (RC02857)

[Pathways]
* Fatty acid biosynthesis (map00061)
* Metabolic pathways (map01100)
* Fatty acid metabolism (map01212)

[Modules]
* Fatty acid biosynthesis, initiation (M00082)

[Enzymes]
* [acyl-carrier-protein] S-acetyltransferase (EC 2.3.1.38)
* fatty-acid synthase system (EC 2.3.1.85)
* fatty-acyl-CoA synthase system (EC 2.3.1.86)
* (EC 2.3.1.-)

[Orthologs]
* fatty acid synthase, animal type (FASN, K00665): human FASN
* fatty acid synthase subunit beta, fungi type (FAS1, K00668): budding yeast FAS1
* fatty acid synthase, bacteria type (fas, K11533)

[Cross-references]
* RHEA: 41791
